Organism: Saccharomyces cerevisiae S288C
Location: Membrane; Multi-pass membrane protein
General function: Involved in transmembrane transporter activity

## Metabolites
sn-Glycero-3-phosphocholine; 1-(sn-glycero-3-phospho)-1D-myo-inositol

## Gene Ontology
Component: membrane part; intrinsic to membrane; integral to membrane; cell part; membrane
Function: transporter activity
Process: transmembrane transport; establishment of localization; transport

## References
PMID 1574927, PMID 1574125, PMID 16847258

Protein: Probable metabolite transport protein GIT1 (GIT1, YCR098C, UniProt P25346)